MNXR200562: reaction in the MetaNetX namespace

Reaction: a medium-chain fatty acid [side 1] = a medium-chain fatty acid [side 2]
Mass and charge balanced. Transport between compartments.
Compounds:
- a medium-chain fatty acid (MNXM61283; chebi:59558), CO2*, charge -1, SMILES [*]C(=O)[O-]

The same reaction in each source database:
- MetaCyc RXN0-7241: a medium chain fatty acid [inside] <=> a medium chain fatty acid [outside]
